Reaction: globoside N-acetylhexosaminohydrolase
KEGG reaction R04184

Equation
alpha-D-Galactosyl-(1->4)-beta-D-galactosyl-(1->4)-beta-D-glucosyl-(1<->1)-ceramide + N-Acetyl-D-galactosamine <=> Globoside + H2O

Compounds
  H2O (C00001, H2O)
  N-Acetyl-D-galactosamine (C01132, C8H15NO6)
  Globoside (C03272, C45H79N2O23R)
  alpha-D-Galactosyl-(1->4)-beta-D-galactosyl-(1->4)-beta-D-glucosyl-(1<->1)-ceramide (C04737, C37H66NO18R)

Substrate-product pairs
  N-Acetyl-D-galactosamine / Globoside (RC00049)
  Globoside / alpha-D-Galactosyl-(1->4)-beta-D-galactosyl-(1->4)-beta-D-glucosyl-(1<->1)-ceramide (RC00049)

Pathways
  Sphingolipid metabolism (map00600)
  Metabolic pathways (map01100)

Enzymes
  beta-N-acetylhexosaminidase (EC 3.2.1.52)

Orthologs
  hexosaminidase (HEXA_B, K12373): human HEXA, HEXB; Arabidopsis HEXO2, HEXO3, HEXO1

Comment
  Same as: R05963
